MNXR161210: Phospholipid: diacylglycerol acyltransferase (16:1(9Z)/20:4(5Z,8Z,11Z,14Z)/16:1(9Z))

Reaction: 1,2-Diacyl-sn-glycerol(16:1(9Z)/20:4(5Z,8Z,11Z,14Z)) + Phosphatidylethanolamine(18:2(9Z,12Z)/16:1(9Z)) = 1-18:2(9Z,12Z)-2-lysophosphatidylethanolamine + Triacylglycerol (16:1(9Z)/20:4(5Z,8Z,11Z,14Z)/16:1(9Z))
Not balanced or not checked.
Compounds:
- 1,2-Diacyl-sn-glycerol(16:1(9Z)/20:4(5Z,8Z,11Z,14Z)) (MNXM1091528; biggM:12dgr1619Z204n6)
- Phosphatidylethanolamine(18:2(9Z,12Z)/16:1(9Z)) (MNXM1093890; biggM:pe182n61619Z)
- 1-18:2(9Z,12Z)-2-lysophosphatidylethanolamine (MNXM1091656; biggM:1agpe182)
- Triacylglycerol (16:1(9Z)/20:4(5Z,8Z,11Z,14Z)/16:1(9Z)) (MNXM1094200; biggM:tag1619Z204n61619Z)

The same reaction in each source database:
- BiGG PLDAGAT_HDE_ARA_HDE_PE_16_c (Phospholipid: diacylglycerol acyltransferase (16:1(9Z)/20:4(5Z,8Z,11Z,14Z)/16:1(9Z))): 1-18:2(9Z,12Z)-2-lysophosphatidylethanolamine + Triacylglycerol (16:1(9Z)/20:4(5Z,8Z,11Z,14Z)/16:1(9Z)) = 1,2-Diacyl-sn-glycerol(16:1(9Z)/20:4(5Z,8Z,11Z,14Z)) + Phosphatidylethanolamine(18:2(9Z,12Z)/16:1(9Z))
